Reaction: hentriacontan-16-ol (MNXM56063) = hentriacontane (MNXM724797)
Not balanced or not checked.
Compounds:
- hentriacontan-16-ol (MNXM56063; chebi:35985), C31H64O, charge 0, SMILES CCCCCCCCCCCCCCCC(O)CCCCCCCCCCCCCCC
- hentriacontane (MNXM724797; chebi:5659), C31H64, charge 0, SMILES CCCCCCCCCCCCCCCCCCCCCCCCCCCCCCC

The same reaction in each source database:
- ModelSEED: Hentriacontane = 16-hentriacontanol

Names: RXNQT-4250.c

Source identifiers: ModelSEED rxn28942
MetaNetX MNXR178615
